# beta-Butyrolactone
KEGG compound C19201

Properties:
  Formula: C4H6O2
  Exact mass: 86.0368
  Mol weight: 86.09

Cross-references:
  CAS: 3068-88-0
  PubChem: 124489873
  ChEBI: 82296
